Kinetic measurements of one enzymatic reaction
Mycobacterium tuberculosis: mycothione reductase (EC 1.8.1.15), mtr (P9WHH3). Source: Expression, purification, and characterization of Mycobacterium tuberculosis mycothione reductase (PMID 10512639).
  reverse direction; cofactor FAD; rate law Michaelis-Menten; recombinant; pH 7.6; Km(Mycothione) 7e-05 ± 3e-05 M, concentration(NADPH) 0.0002 M

Reaction: NADP+ + 2 Mycothiol <-> H+ + NADPH + Mycothione (SABIO-RK)